GMFG
Type: protein
Organism: Homo sapiens
Identifier: O60234
Protein name: Glia maturation factor gamma

Curated causal relations that act on it:
ABL1 (Tyrosine-protein kinase ABL1) down-regulates the activity of GMFG by phosphorylation at Tyr104 (KPEQQMMyAGSKNRL).
  Evidence (PMID 24818551; Homo sapiens, respiratory smooth muscle): Acetylcholine stimulation also increased GMF-γ phosphorylation at Tyr-104. GMF-γ phosphorylation at this residue was mediated by c-Abl tyrosine kinase. The GMF-γ mutant Y104F (phenylalanine substitution at Tyr-104) had higher association with Arp2 in HASM cells upon contractile activation.Furthermore, expression of mutant Y104F GMF-γ attenuated actin polymerization and contraction in smooth muscle.